# LCTL
Organism: Homo sapiens
Identifier: Q6UWM7
Protein name: Lactase-like protein

Regulation collected from pathway and interaction resources:
LILRA6 (Leukocyte immunoglobulin-like receptor subfamily A member 6) acts on LCTL [Cellinker; PMID 32589946]
NRCAM (Neuronal cell adhesion molecule) acts on LCTL [Cellinker; PMID 32589946]

Intercellular roles and location: adhesion, cell adhesion, intracellular, plasma membrane, transmembrane, transmembrane predicted